small subunit ribosomal protein MRP21
KEGG ortholog K17415
Symbol: MRP21

[Pathways]
Ribosome (map03010)

[Functional classification]
KEGG Orthology (KO) > Brite Hierarchies > Protein families: genetic information processing > Ribosome
Ribosome > Ribosomal proteins > Mitochondria/ Chloroplast > Small subunit
Ribosomal proteins [br01610.html] > Ribosomal proteins in prokaryotes and eukaryotes

[Genes in model organisms]
Saccharomyces cerevisiae (budding yeast): MRP21
Schizosaccharomyces pombe (fission yeast): mrp21

[Cross-references]
GO: 0005763

[References]
Green-Willms NS et al. Functional interactions between yeast mitochondrial ribosomes and mRNA 5' untranslated leaders. Mol Cell Biol 18:1826-34 (1998) PMID:9528754
